EC 4.1.1.126: anhydromevalonate phosphate decarboxylase

Reaction catalysed:
- (2E)-3-methyl-5-phosphooxypent-2-enoate + H(+) = isopentenyl phosphate + CO2
Comments:
- The enzyme catalyzes a step in the archaeal prenyl diphosphate biosynthesis pathway.
- It requires a prenylated flavin cofactor that is produced by EC 2.5.1.129.
Class: Lyases (EC 4.-.-.-) > Carbon-carbon lyases (EC 4.1.-.-) > Carboxy-lyases (EC 4.1.1.-)
Rhea reactions: (2E)-3-methyl-5-phosphooxypent-2-enoate + H(+) = isopentenyl phosphate + CO2 (RHEA:78971)
Cofactors recorded on its proteins: prenylated FMN (7), Mn(2+) (7)
Pathways recorded on its proteins:
- Isoprenoid biosynthesis; isopentenyl diphosphate biosynthesis via mevalonate pathway (7)

Swiss-Prot proteins (7 in 7 organisms):
- Aeropyrum pernix (strain ATCC 700893 / DSM 11879 / JCM 9820 / NBRC 100138 / K1): APE_2078 (Q9YA60)
- Archaeoglobus fulgidus (strain ATCC 49558 / DSM 4304 / JCM 9628 / NBRC 100126 / VC-16): AF_1643 (O28630)
- Methanobrevibacter smithii: P22349
- Methanocaldococcus jannaschii (strain ATCC 43067 / DSM 2661 / JAL-1 / JCM 10045 / NBRC 100440) (Methanococcus jannaschii): MJ1133 (Q58533)
- Methanosarcina mazei (strain ATCC BAA-159 / DSM 3647 / Goe1 / Go1 / JCM 11833 / OCM 88) (Methanosarcina frisia): MM_1526 (Q8PWQ0)
- Methanothermobacter thermautotrophicus (strain ATCC 29096 / DSM 1053 / JCM 10044 / NBRC 100330 / Delta H) (Methanobacterium thermoautotrophicum): MTH_1394 (P41655)
- Pyrococcus horikoshii (strain ATCC 700860 / DSM 12428 / JCM 9974 / NBRC 100139 / OT-3): PH0963 (O58701)
